# Delphinidin 3-O-sophoroside
KEGG compound C16307

## Properties
- Formula: C27H31O17
- Exact mass: 627.1561
- Mol weight: 627.52

## Reactions
- Delphinidin 3-O-glucoside + UDP-glucose <=> Delphinidin 3-O-sophoroside + UDP (R07879, EC 2.4.1.297)

## Pathways
- Anthocyanin biosynthesis (map00942)

## Classification
- Lipids > PK  Polyketides > PK12 Flavonoids > PK1201 Anthocyanidins
- Phytochemical compounds > Flavonoids > Flavonoids > Anthocyanidins and anthocyanins
- Glycosides > O-glycosides > Anthocyanin glycosides > Glycosylated delphinidin
- Dietary phytochemicals [br08012.html] > Flavonoids

## Cross-references
- PubChem: 47205615
- LIPIDMAPS: LMPK12010280
- KNApSAcK: C00006705
- NIKKAJI: J2.418.075A
